lithocholic acid acetate
organism not stated, Comparative Toxicogenomics Database, MeSH C502354

Interactions in context:
- lithocholic acid acetate binds to and results in increased activity of VDR protein (PMID 22474172)
